Tumor-related methods of immune-escape
Checkpoint-inhibition in ovarian cancer: rising star or just a dream?. Klaus Pietzner, et al. J Gynecol Oncol. 2018 Nov;29(6):e93. PMC6189441, F1

Tumor-related methods of immune-escape. (A) Downregulation of MHC-I complex or antigen presentation (B) Deactivation of cytotoxic t cell via the PD1-PD-L1 pathway (C) Creation of an immunosuppressive environment by excretion of immunosuppressive agents or recruitment of immunosuppressive cells like Tregs. Modified after Töpfer et al. [] and Nurieva et al. [].IL, interleukin; MHC-I, major histocompatibility complex class I molecules; PD1, programmed cell death protein 1; PD-L1, programmed death-ligand 1; TCR, T-cell receptor; TGF, transforming growth factor; Tregs, regulatory T cells; VEGF, vascular endothelial growth factor.

Possible Homo sapiens genes, matched automatically to the figure's text: TRD, TRG, TGFB1, TGFB2, CD274, TRA, TRB, TGFB3, VEGFC, VEGFD, PDCD1, IL10, VEGFB, VEGFA, PGF
